Reaction: (S)-2-(4-chloro-2-dichlorophenoxy)propanoate,2-oxoglutarate:oxygen oxidoreductase (pyruvate-forming)
KEGG reaction R10487

Equation:
(S)-(2,4-Dichlorophenoxy)propanoate + 2-Oxoglutarate + Oxygen <=> 2,4-Dichlorophenol + Pyruvate + Succinate + CO2

Compounds:
* Oxygen (C00007, O2)
* CO2 (C00011, CO2)
* Pyruvate (C00022, C3H4O3)
* 2-Oxoglutarate (C00026, C5H6O5)
* Succinate (C00042, C4H6O4)
* 2,4-Dichlorophenol (C02625, C6H4Cl2O)
* (S)-(2,4-Dichlorophenoxy)propanoate (C20687, C9H8Cl2O3)

Substrate-product pairs:
* 2,4-Dichlorophenol / (S)-(2,4-Dichlorophenoxy)propanoate (RC03192)
* Pyruvate / (S)-(2,4-Dichlorophenoxy)propanoate (RC03193)

Enzymes:
* (S)-dichlorprop dioxygenase (2-oxoglutarate) (EC 1.14.11.43)

Cross-references:
* RHEA: 37830
